RHEA:24789: (2E,4Z)-2-hydroxy-6-oxononadienedioate + H2O = (2E)-2-hydroxypenta-2,4-dienoate + succinate + H(+)

Left side:
- (2E,4Z)-2-hydroxy-6-oxononadienedioate [(2E,4Z)-2-hydroxy-6-oxonona-2,4-dienedioate(2−)]: CHEBI:61449; formula C9H8O6, charge -2; SMILES O=C([O-])CCC(=O)/C=C\C=C(\O)C(=O)[O-]
- H2O [water]: CHEBI:15377; formula H2O, charge 0; SMILES O
Right side:
- (2E)-2-hydroxypenta-2,4-dienoate: CHEBI:60886; formula C5H5O3, charge -1; SMILES C=C/C=C(/O)C(=O)[O-]
- succinate [succinate(2−)]: CHEBI:30031; formula C4H4O4, charge -2; SMILES O=C([O-])CCC(=O)[O-]
- H(+) [hydron]: CHEBI:15378; formula H, charge 1; SMILES [H+]
Reaction SMILES (left to right): O=C([O-])CCC(=O)/C=C\C=C(\O)C(=O)[O-].[H]O[H]>>[H]/C(C=C)=C(\O)C(=O)[O-].O=C([O-])CCC(=O)[O-].[H+]
Status: approved, chemically balanced.
Cross-references: EcoCyc MHPCHYDROL-RXN; MetaCyc MHPCHYDROL-RXN; KEGG R02603

Literature: PMID:9098055
